Activation, HIF1α
Key event 2162, AOP-Wiki

Level of organisation: Cellular
Upstream events: NFE2/Nrf2 repression
Downstream events: Activation Sema6A

Part of:
- Nrf2 inhibition leading to vascular disrupting effects through activating HIF1α, Semaphorin 6A, and Dll4-Notch pathway (AOP 508, as key event)